3-methyl-3-sulfanylhexan-1-ol-[Cys-Gly] conjugate (cpd33667) in ModelSEED biochemistry

formula C12H24N2O4S, charge 0, mass 292.393; SMILES CCCC(C)(CCO)SC[C@H]([NH3+])C(=O)NCC(=O)[O-]; InChIKey FIKNGFBNGIHRJV-QHGLUPRGSA-N

Synonyms: S-(6-hydroxy-4-methylhexan-4-yl)-L-cysteinylglycine; Cys-Gly-3M3SH; S-(1-hydroxy-3-methylhexan-3-yl)-L-Cys-Gly; S-(1-hydroxy-3-methylhexan-3-yl)-L-cysteinylglycine; S-(6-hydroxy-4-methylhexan-4-yl)-L-Cys-Gly; S-(6-hydroxy-4-methylhexan-4-yl)-L-cysteinylglycine zwitterion; [1-(2-hydroxyethyl)-1-methylbutyl]-S-L-cysteinylglycine

MetaCyc CPD-21107; ChEBI 145804

Formed in:
- H2O + 3-(glutathion-S-yl)-3-methylhexan-1-ol <=> L-Glutamate + 3-methyl-3-sulfanylhexan-1-ol-[Cys-Gly] conjugate (rxn44650)
- H+ [outside] + 3-methyl-3-sulfanylhexan-1-ol-[Cys-Gly] conjugate [outside] <=> H+ [inside] + 3-methyl-3-sulfanylhexan-1-ol-[Cys-Gly] conjugate [inside] (rxn58538)
Consumed in:
- H2O + 3-methyl-3-sulfanylhexan-1-ol-[Cys-Gly] conjugate <=> Glycine + S-(6-hydroxy-4-methylhexan-4-yl)-L-cysteine (rxn42296)